# L-3-cyanoalanine synthase
EC 4.4.1.9
Class: Lyases > Carbon-sulfur lyases > Carbon-sulfur lyases (only sub-subclass identified to date)
Systematic name: L-cysteine hydrogen-sulfide-lyase (adding hydrogen cyanide; L-3-cyanoalanine-forming)
Also called: beta-cyanoalanine synthase; beta-cyanoalanine synthetase; beta-cyano-L-alanine synthase; L-cysteine hydrogen-sulfide-lyase (adding HCN)

Reaction
  L-cysteine + hydrogen cyanide = L-3-cyanoalanine + hydrogen sulfide

Reactions in KEGG
  Cysteine + Cyanide ion <=> Hydrogen sulfide + 3-Cyano-L-alanine (R02846)
  L-Cysteine + Hydrogen cyanide <=> Hydrogen sulfide + 3-Cyano-L-alanine (R03524)

Substrates
  L-cysteine; hydrogen cyanide

Products
  L-3-cyanoalanine; hydrogen sulfide

Pathways
  Cyanoamino acid metabolism (map00460)
  Metabolic pathways (map01100)
  Biosynthesis of secondary metabolites (map01110)

Comment
  Contains pyridoxal phospate.

Orthologs
  L-3-cyanoalanine synthase/ cysteine synthase (ATCYSC1, K13034): Arabidopsis CYSC1

History
  EC 4.4.1.9 created 1972, deleted 1976, reinstated 1978

References
  Akopyan TN et al. Beta-cyanoalanine synthase: purification and characterization. Proc Natl Acad Sci U S A 72:1617-21 (1975) PMID:1055433
  Castric PA and Conn EE. Formation of  -cyanoalanine by O-acetylserine sulfhydrylase. J Bacteriol 108:132-6 (1971) PMID:5001194
  Hendrickson HR. The beta-cyanoalanine synthase of blue lupine. Fed Proc 27:593 (1968)
  Hendrickson HR and Conn EE. Cyanide metabolism in higher plants. IV. Purification and properties of the beta-cyanolanine synthase of blue lupine. J Biol Chem 244:2632-40 (1969) PMID:5769995
